MIBiG BGC0002439: diastaphenazine, izumiphenazine C

Organism: Streptomyces diastaticus (NCBI taxon 1956)
Biosynthetic class: other
Locus: MK685983.1, positions 1-24052. Evidence linking the locus to the compound: Knock-out studies; Heterologous expression
Annotation: completeness unknown, quality questionable.

Compounds
- diastaphenazine: SMILES O=C(O)C1=C2N=C3C=C4C(=CC3=NC2=CC=C1)C1CC2=NC3=C(N=C2C4[C@H]1O)C(O)=CC=C3; bioactivity: antibacterial, cytotoxic; database ids npatlas:NPA032833
- izumiphenazine C: SMILES CN(C1=CC=C(C=C1)C(=O)O)C2=CC=CC3=C2N=C4C=CC=C(C4=N3)O; database ids npatlas:NPA014841, pubchem:136054934, chemspider:26390026

Genes, in cluster order
- dap1 (QJS40186.1): Para-aminobenzoate synthase. predicted role: biosynthetic, additional
- dap2 (QJS40187.1): methyltransferase
- dapR (QJS40188.1): Transcriptional regulator
- dap4 (QJS40189.1): Transposase
- dap5 (QJS40190.1): Cyclase
- dapS (QJS40191.1): PhzS. predicted role: other
- dapG (QJS40192.1): Phenazine biosynthesis protein PhzG
- dapF (QJS40193.1): Phenazine biosynthesis protein PhzF
- dap9 (QJS40194.1): hypothetical protein. predicted role: biosynthetic, additional; domains thio_amide
- dapB (QJS40195.1): Phenazine biosynthesis protein PhzB. predicted role: biosynthetic; domains phzB
- dapC (QJS40196.1): 3-deoxy-D-arabinoheptulosonate-7-phosphate synthase
- dapD (QJS40197.1): Isochorismatase. predicted role: biosynthetic, additional
- dapE (QJS40198.1): Phenazine biosynthesis protein PhzE. predicted role: biosynthetic, additional
- aroA (QJS40199.1): 5-enolpyruvyl-shikimate-3-phosphate synthase
- dap15 (QJS40200.1): Salicylate hydroxylase. predicted role: other
- aroC (QJS40201.1): Chorismate synthase
- aroEK (QJS40202.1): Bifunctional shikimate-5-dehydrogenas/ Shikimate kinase
- aroB (QJS40203.1): 3-dehydroquinate synthase. predicted role: biosynthetic, additional; domains Fe-ADH, DHQ_synthase
- dap19 (QJS40204.1): Transketolase. predicted role: biosynthetic, additional; domains TPP_enzyme_C
- dap20 (QJS40205.1): Methyltransferase. predicted role: biosynthetic, additional; domains PCMT

References: PMID 34487423